anthocyanidin 3-O-glucosyltransferase
KEGG ortholog K12930
Symbol: BZ1
EC: 2.4.1.115

[Reactions catalysed]
* Pelargonidin + UDP-glucose <=> Pelargonidin 3-O-glucoside + UDP (R06534)
* Cyanidin + UDP-glucose <=> Cyanidin 3-O-glucoside + UDP (R06535)
* Delphinidin + UDP-glucose <=> Delphinidin 3-O-glucoside + UDP (R06536)

[Pathways]
* Anthocyanin biosynthesis (map00942)
* Metabolic pathways (map01100)
* Biosynthesis of secondary metabolites (map01110)

[Functional classification]
* KEGG Orthology (KO) > Brite Hierarchies > Protein families: metabolism > Glycosyltransferases
* Enzymes > 2. Transferases > 2.4  Glycosyltransferases > 2.4.1  Hexosyltransferases > 2.4.1.115  anthocyanidin 3-O-glucosyltransferase
* Glycosyltransferases > Others > Hydrophobic molecule

[Genes in model organisms]
* Oryza sativa japonica (Japanese rice): 4340373, 4342400

[Cross-references]
* GO: 0047213
* CAZy: GT1

[References]
* Ford CM et al. Cloning and characterization of Vitis vinifera UDP-glucose:flavonoid 3-O-glucosyltransferase, a homologue of the enzyme encoded by the maize Bronze-1 locus that may primarily serve to glucosylate anthocyanidins in vivo. J Biol Chem 273:9224-33 (1998) PMID:9535914
* Offen W et al. Structure of a flavonoid glucosyltransferase reveals the basis for plant natural product modification. EMBO J 25:1396-405 (2006) doi:10.1038/sj.emboj.7600970
